IFT43: pathway-derived functional interactions
Reactome functional interaction network. Organism: Homo sapiens.

- IFT43 is functionally linked, without direction, to [same complex, shared input] CLUAP1, DYNC2H1, DYNC2I1, DYNC2I2, DYNC2LI1, DYNLL1, DYNLL2, DYNLRB1, DYNLRB2, IFT122, IFT140, IFT172, IFT20, IFT22, IFT25, IFT27, IFT46, IFT52, IFT56, IFT57, IFT70B, IFT74, IFT80, IFT81, IFT88, KIF3A, KIF3B, KIF3C, KIFAP3, TRAF3IP1, TTC21B, WDR19, WDR35.